Insc (MGI:MGI:1917942)
GO-CAM causal activity model. Organism: Mus musculus.

Annotated activities:
- Insc acts causally upstream of or within establishment of mitotic spindle orientation [PMID 21385765]
- Insc acts causally upstream of or within lung epithelial cell differentiation [PMID 21385765]
Other statements:
- Insc (located in apical part of cell (part of columnar/cuboidal epithelial cell; part of left lung epithelium)) [PMID 21385765]
- Insc (located in apical part of cell (part of columnar/cuboidal epithelial cell; part of right lung epithelium)) [PMID 21385765]
- Insc (located in apical part of cell (part of epithelial cell of lung; part of left lung epithelium)) [PMID 21385765]
- Insc (located in apical part of cell (part of epithelial cell of lung; part of right lung epithelium)) [PMID 21385765]